CTP biosynthesis via de novo pathway in Leptospira borgpetersenii serovar Hardjo-bovis (strain L550)

Class: Pyrimidine metabolism

Sub-pathway: UDP from UMP (UMPK route)
Step 1 of 1: Uridylate kinase, gene pyrH (LBL_0921), UniProt Q053N3, EC 2.7.4.22
  UMP + ATP = UDP + ADP [RHEA:24400]
  Regulation: Inhibited by UTP.
  Location: Cytoplasm
  Function: Catalyzes the reversible phosphorylation of UMP to UDP.
  Evidence for the pathway: by sequence model
